Automatic matches of the figure's words to Homo sapiens gene names (unchecked): AHR, AHRR, CYP1A1, DLX3, TDO2, IDO1, PTGS2

Caption: A hypothetical scheme of the role of AhR and AhRR in breast cancer development. AhR agonists like kynurenine (Kyn) are produced in the tumor microenvironment and activate AhR in cells of the tumor microenvironment including stromal and inflammatory cells or the tumor cells themselves. Activation of the PKA pathway and the increased expression of inflammatory mediators such as C/EBPβ and COX-2 contribute to mammary cell transformation and increased cell proliferation. The activated AhR pathway can also induce the activity of the immune-regulatory enzymes IDO and TDO, which metabolize tryptophan into the endogenous AhR ligand Kyn in a positive feedback loop. AhRR may function as an inhibitor of the tumor promoting mechanisms triggered by AhR in the tumor microenvironment. IDO, indoleamine 2,3-dioxygenase; TDO, tryptophan-2,3-dioxygenase; PKA, protein kinase A; Kyn, kynurenine.
Paper: Targeting the Aryl Hydrocarbon Receptor Signaling Pathway in Breast Cancer Development. Christoph F. A. Vogel, et al. Front Immunol. 2021;12:625346. PMC7982668, F8
Pathway figure: Hypothetical scheme of the role of AhR and AhRR in breast cancer development
